dioctyl adipate
Mus musculus, Comparative Toxicogenomics Database, MeSH C013966

Dioctyl adipate results in increased expression of mRNA:
- Acaa1a, Cyp2b10, Cyp4a14, Ehhadh (PMID 22792086)

Dioctyl adipate results in increased expression of protein:
- Acaa1a, Acadvl, Ehhadh (PMID 22792086)

Dioctyl adipate results in decreased expression of mRNA:
- Nr1i3 (PMID 22792086)

Effects on cell and tissue processes:
- [CGA protein co-treated with dioctyl adipate] results in decreased cellular metabolic process, in Leydig Cells, Cell Line, Tumor (PMID 34768887)
- dioctyl adipate results in decreased cellular metabolic process, in Leydig Cells, Cell Line, Tumor (PMID 34768887)
- dioctyl adipate affects triglyceride metabolic process, in Liver (PMID 22792086)
- [dioctyl adipate affects triglyceride metabolic process] which results in decreased abundance of Triglycerides, in Liver (PMID 22792086)
